# MAPK12
Organism: Homo sapiens

Complexes listed under this subunit:
PTPN3, MAPK12 [PDB; PDB:4qum]
MAPK12/CARM1: MAPK12, CARM1 [SIGNOR]
MAPK12 x2 [PDB; PDB:7cga, PDB:1cm8, PDB:6una]